fluorene-9-bisphenol
Rattus norvegicus, Comparative Toxicogenomics Database, MeSH C000655605

Fluorene-9-bisphenol results in decreased expression of mRNA:
- Chrna4, Cyp11a1, Cyp17a1, Scarb1, Star (PMID 35764126)

Fluorene-9-bisphenol results in increased expression of mRNA:
- Bcl2, Cdk2, Fshr, Pcna (PMID 35764126)

Fluorene-9-bisphenol results in increased expression of protein:
- Cdk2, Fshr, Lhb, Pcna (PMID 35764126)

Fluorene-9-bisphenol results in decreased expression of protein:
- Cyp17a1, Star (PMID 35764126)

Fluorene-9-bisphenol binds to protein:
- Ar (PMID 31836225)

Fluorene-9-bisphenol results in decreased activity of protein:
- Hsd11b2 (PMID 36871355)

Effects on cell and tissue processes:
- [fluorene-9-bisphenol results in increased expression of PCNA protein] which results in increased Leydig cell proliferation, in Testis (PMID 35764126)
- fluorene-9-bisphenol results in increased Leydig cell proliferation, in Testis (PMID 35764126)
- fluorene-9-bisphenol results in decreased spermatogenesis, in Epididymis (PMID 35764126)
- fluorene-9-bisphenol affects testosterone biosynthetic process, in Serum (PMID 35764126)
- [fluorene-9-bisphenol affects testosterone biosynthetic process] which results in decreased abundance of Testosterone, in Serum (PMID 35764126)
- fluorene-9-bisphenol results in decreased testosterone dehydrogenase [NAD(P)] activity, in Placenta, Microsomes (PMID 39313105)
- fluorene-9-bisphenol affects testosterone secretion, in Leydig Cells, Cells, Cultured (PMID 35764126)
- [fluorene-9-bisphenol affects testosterone secretion] which results in decreased secretion of Testosterone, in Leydig Cells, Cells, Cultured (PMID 35764126)
